MNXR204127: reaction in the MetaNetX namespace

Reaction: acyl carrier protein (MNXM1563620) + H2O (WATER) = apoprotein [acyl carrier protein] (MNXM1582069) + (R)-4'-phosphopantetheine (MNXM373)
Not balanced or not checked.

The same reaction in each source database:
- VMH ACPpds: Water + acyl carrier protein => h + apoprotein [acyl carrier protein] + Pantetheine 4-phosphate
